Reaction: UDP-beta-L-rhamnose + NADP(+) + H2O = UDP-alpha-D-glucose + NADPH
Not balanced or not checked.

The same reaction in each source database:
- BiGG: H2O H2O + Nicotinamide adenine dinucleotide phosphate + UDP-beta-L-rhamnose = H+ + Nicotinamide adenine dinucleotide phosphate - reduced + UDPglucose

Names: UDP-beta-L-rhamnose synthase

Source identifiers: BiGG UDPRHMS_c
MetaNetX MNXR163203
